EC 3.1.3.46: fructose-2,6-bisphosphate 2-phosphatase (BRENDA) (part 1 of 4)
Reaction: beta-D-fructose 2,6-bisphosphate + H2O = D-fructose 6-phosphate + phosphate
Class: Hydrolases > Acting on ester bonds > Phosphoric-monoester hydrolases
Synonyms: More, phosphatase, fructose 2,6-di-, fructose-2,6-diphosphatase, fructose-2,6-bisphosphatase, D-fructose-2,6-bisphosphatase, FBPase, 6-phosphofructo-2-kinase/fructose 2,6-bisphosphatase, PFK2, Pfk-2, 6-phosphofructo-2-kinase/fructose-2,6-bisphosphatase, PFK-2/FBPase-2, 6PF2K/Fru-2,6-P2ase, F-2,6-P2, 6-phosphofructo-2-kinase/fructose-2,6-bisphosphate, PFKFB, 6-phosphofructo-2-kinase/fructose-2,6-bisphosphase, PFKFB3, FBPase-2, 6-phosphofructo-2-kinase/fructose-2 6-biphosphatase, PFK-2/FDPase-2, F2KP, Lm1, Pfk27, Pfk26, RH2K, PFK-2/Fru-2,6-P2, 6-phosphofructo-2-kinase/fructose-2,6-bisphosphatase-4, PFKFB1, PFK-2/FBPase, PFKFB2, PFKFB4, OsF2KP1, OsF2KP2, F26BPase, 6-phosphofructo-2-kinase/fructose-2,6-bisphosphatase-3, PFKFB-3, PFKFB-4, 6-phosphofructo-2-kinase/fructose-2,6-bisphosphatase (gene PFKFB3), 6-phosphofructo-2-kinase/fructose-2,6-bisphosphatase 2, TIGAR, 6-phosphofructo-2-kinase/2,6-bisphosphatase 3, heart 6-phosphofructo-2-kinase/fructose-2,6-bisphosphatase, 6-phosphofructo-2-kinase/fructose-2,6-bisphosphatase 4, PFK2/FBPase2
KEGG pathways: Fructose and mannose metabolism
MetaCyc pathways: fructose 2,6-bisphosphate biosynthesis

Macdonald, F.D.; Chou, Q.; Buchanan, B.B.; Stitt, M. Purification and characterization of fructose-2,6-bisphosphatase, a substrate-specific cytosolic enzyme from leaves (1989), J. Biol. Chem., 264, 5540-5544.
Organisms: Spinacia oleracea
Reaction and mechanism: beta-D-fructose 2,6-bisphosphate + H2O = D-fructose 6-phosphate + phosphate (bifunctional enzyme: 6-phosphofructo-2-kinase-fructose-2,6-bisphosphatase)
Natural substrates and products: fructose 2,6-bisphosphate + H2O -> ?
Substrates and products: fructose 2,6-bisphosphate + H2O -> fructose 6-phosphate + phosphate
Activators (+): EDTA
Inhibitors (-): AMP; fructose 6-phosphate; MgCl2; phosphate
KM: 0.032 mM for fructose 2,6-bisphosphate
Localisation: cytosol
Source tissue: leaf
Subunits: dimer (2 * 33000, SDS-PAGE)
Molecular weight: 33000 Da (2 * 33000, SDS-PAGE); 76200 Da (gel filtration)
pH optimum: 7 (pretreatment with MgATP2-, form 1); 7.3; 7.6 (pretreatment with MgATP2-, form 2)
pH range: 6.5-8
Purification: 10000fold

Taniyama, M.; Kitamura, K.; Thomas, H; Lawson, J.W.R.; Uyeda, K. Isozymes of fructose 6-phosphate, 2-kinase:fructose-2,6-bisphosphatase in rat and bovine heart, liver, and skeletal muscle (1988), Biochem. Biophys. Res. Commun., 157, 949-954.
Organisms: Bos taurus, Rattus norvegicus
Reaction and mechanism: beta-D-fructose 2,6-bisphosphate + H2O = D-fructose 6-phosphate + phosphate (bifunctional enzyme: 6-phosphofructo-2-kinase-fructose-2,6-bisphosphatase) [Rattus norvegicus, Bos taurus]
Natural substrates and products: fructose 2,6-bisphosphate + H2O -> ? [Rattus norvegicus, Bos taurus]
Substrates and products: fructose 2,6-bisphosphate + H2O -> fructose 6-phosphate + phosphate [Rattus norvegicus, Bos taurus]
Source tissue: heart [Rattus norvegicus, Bos taurus]; liver [Rattus norvegicus, Bos taurus]; muscle (skeletal) [Rattus norvegicus, Bos taurus]
Subunits: dimer (54000-580000, SDS-PAGE) [Rattus norvegicus, Bos taurus]
Purification: two isoenzymes [Rattus norvegicus]

Algaier, J.; Uyeda, K. Molecular cloning, sequence analysis, and expression of a human liver cDNA coding for fructose-6-P,2-kinase:fructose-2,6-bisphosphatase (1988), Biochem. Biophys. Res. Commun., 153, 328-333.
Organisms: Homo sapiens
Reaction and mechanism: beta-D-fructose 2,6-bisphosphate + H2O = D-fructose 6-phosphate + phosphate (bifunctional enzyme: 6-phosphofructo-2-kinase-fructose-2,6-bisphosphatase)
Natural substrates and products: fructose 2,6-bisphosphate + H2O -> ?
Substrates and products: fructose 2,6-bisphosphate + H2O -> fructose 6-phosphate + phosphate
Inhibitors (-): fructose 6-phosphate (noncompetetive)
KM: 0.0043 mM for fructose 2,6-bisphosphate
Source tissue: liver
Subunits: monomer (1* 36600 and 1* 35600 which seems a degradation product of the larger subunit, SDS-PAGE)
Cloning: expression in Escherichia coli

Darville, M.I.; Crepin, K.M.; Vandekerckhove, J.; Van Damme, J.; Octave, J.N.; Rider, MH.; Marchand, M.J.; Hue, L.; Rousseau, G.G. Complete nucleotide sequence coding for rat liver 6-phosphofructo-2-kinase/fructose-2,6-bisphosphatase derived from a cDNA clone (1987), FEBS Lett., 224, 317-321.
Organisms: Rattus norvegicus
Protein: Pfkfb1 (P07953)
Reaction and mechanism: beta-D-fructose 2,6-bisphosphate + H2O = D-fructose 6-phosphate + phosphate (bifunctional enzyme: 6-phosphofructo-2-kinase-fructose-2,6-bisphosphatase)
Natural substrates and products: fructose 2,6-bisphosphate + H2O -> ?
Substrates and products: fructose 2,6-bisphosphate + H2O -> fructose 6-phosphate + phosphate
Localisation: cytosol
Source tissue: liver
Subunits: dimer (2 * 50000-55000, SDS-PAGE)

Francois, J.; Van Schaftingen, E.; Hers, H.G. Characterization of phosphofructokinase 2 and of enzymes involved in the degradation of fructose 2,6-bisphosphate in yeast (1988), Eur. J. Biochem., 171, 599-608.
Organisms: Saccharomyces cerevisiae
Reaction and mechanism: beta-D-fructose 2,6-bisphosphate + H2O = D-fructose 6-phosphate + phosphate (bifunctional enzyme: 6-phosphofructo-2-kinase-fructose-2,6-bisphosphatase)
Natural substrates and products: fructose 2,6-bisphosphate + H2O -> ?
Substrates and products: fructose 2,6-bisphosphate + H2O -> fructose 6-phosphate + phosphate
Activators (+): benzoate; salicylate
Inhibitors (-): fructose 6-phosphate
KM: 0.0001 mM for fructose 2,6-bisphosphate
Subunits: dimer (2 * 56000)
Molecular weight: 56000 Da (2 * 56000); 110000 Da (gel filtration)
Storage: -80°C, 10% glycerol, more than 1 week
Purification: 300fold

Walker, G.H.; Huber, S.C. ATP-dependent activation of a new form of spinach leaf 6-phosphofructo-2-kinase/fructose 2,6-bisphosphatase (1987), Arch. Biochem. Biophys., 258, 58-64.
Organisms: Spinacia oleracea
Reaction and mechanism: beta-D-fructose 2,6-bisphosphate + H2O = D-fructose 6-phosphate + phosphate (bifunctional enzyme: 6-phosphofructo-2-kinase-fructose-2,6-bisphosphatase)
Natural substrates and products: fructose 2,6-bisphosphate + H2O -> ?
Substrates and products: fructose 2,6-bisphosphate + H2O -> fructose 6-phosphate + phosphate
Activators (+): MgATP2-
Inhibitors (-): fructose 6-phosphate; phosphate
KM: 0.0001 mM for fructose 2,6-bisphosphate
Source tissue: leaf
pH optimum: 7; 7.6
Purification: two isoenzymes, partially purified

Mertens, E.; Marcellin, P.; Van Schaftingen, E.; Hers, H.G. Effect of ethylene treatment on the concentration of fructose-2,6-bisphosphate and on the activity of phosphofructokinase 2/fructose-2,6-bisphosphatase in banana (1987), Eur. J. Biochem., 167, 579-583.
Organisms: Musa acuminata
Reaction and mechanism: beta-D-fructose 2,6-bisphosphate + H2O = D-fructose 6-phosphate + phosphate (bifunctional enzyme: 6-phosphofructo-2-kinase-fructose-2,6-bisphosphatase)
Natural substrates and products: fructose 2,6-bisphosphate + H2O -> ?
Substrates and products: fructose 2,6-bisphosphate + H2O -> fructose 6-phosphate + phosphate
Source tissue: fruit

Kretschmer, M.; Schellenberger, W.; Otto, A.; Kessler, R.; Hofmann, E. Fructose-2,6-bisphosphatase and 6-phosphofructo-2-kinase are separable in yeast (1987), Biochem. J., 246, 755-759.
Organisms: Saccharomyces cerevisiae
Reaction and mechanism: beta-D-fructose 2,6-bisphosphate + H2O = D-fructose 6-phosphate + phosphate (bifunctional enzyme: 6-phosphofructo-2-kinase-fructose-2,6-bisphosphatase)
Natural substrates and products: fructose 2,6-bisphosphate + H2O -> ?
Substrates and products: fructose 2,6-bisphosphate + H2O -> fructose 6-phosphate + phosphate
Activators (+): glycerol 1-phosphate (counteracts fructose 6-phosphate inhibition); Protein phosphatase 2A (cyclic AMP dependent protein kinase inactivation reversible by)
Inhibitors (-): Cyclic AMP dependent protein kinase (causes inactivation); fructose 6-phosphate
KM: 0.0001 mM for fructose 2,6-bisphosphate; 0.0003 mM for fructose 2,6-bisphosphate
Storage: -20°C, 20% glycerol

Loiseau, A.M.; Rider, M.H.; Hue, L. Purification and properties of 6-phosphofructo-2-kinase and fructose-2,6-bisphosphatase from rat hepatoma cells (1987), Biochem. Soc. Trans., 15, 384-385.
Organisms: Rattus norvegicus
Reaction and mechanism: beta-D-fructose 2,6-bisphosphate + H2O = D-fructose 6-phosphate + phosphate (bifunctional enzyme: 6-phosphofructo-2-kinase-fructose-2,6-bisphosphatase)
Natural substrates and products: fructose 2,6-bisphosphate + H2O -> ?
Substrates and products: fructose 2,6-bisphosphate + H2O -> fructose 6-phosphate + phosphate
Activators (+): Cyclic AMP dependent protein kinase (activation); glycerol 1-phosphate (stimulates); phosphate
Inhibitors (-): fructose 6-phosphate
Source tissue: hepatoma cell

Pilkis, S.J.; Claus, T.H.; Kountz, P.D.; El-Maghrabi, M.R. Enzymes of the fructose 6-phosphate-fructose 1,6-bisphosphate substrate cycle (1987), The Enzymes, 3rd Ed. (Boyer, P. D. , ed. ), 18, 3-46.
Organisms: Bos taurus, Rattus norvegicus
Protein: overview [Bos taurus]
Reaction and mechanism: beta-D-fructose 2,6-bisphosphate + H2O = D-fructose 6-phosphate + phosphate (bifunctional enzyme: 6-phosphofructo-2-kinase-fructose-2,6-bisphosphatase) [Rattus norvegicus, Bos taurus]
Natural substrates and products: fructose 2,6-bisphosphate + H2O -> ? [Rattus norvegicus, Bos taurus]
Substrates and products: fructose 2,6-bisphosphate + H2O -> fructose 6-phosphate + phosphate [Rattus norvegicus, Bos taurus]
Activators (+): ATP [Rattus norvegicus]; glycerol 1-phosphate (activation at high substrate concentrations) [Rattus norvegicus]; GTP [Rattus norvegicus]; phosphate (activates at high substrate concentrations) [Rattus norvegicus]
Inhibitors (-): 2,5-anhydro-D-mannitol 6-phosphate [Rattus norvegicus]; D-psicose 6-phosphate (poor inhibitor) [Rattus norvegicus]; D-ribose 5-phosphate (poor inhibitor) [Rattus norvegicus]; D-tagatose 6-phosphate (poor inhibitor) [Rattus norvegicus]; diethyldicarbonate (inactivation) [Rattus norvegicus]; fructose 6-phosphate (noncompetetive) [Bos taurus, Rattus norvegicus]; glycerol 1-phosphate (inhibition at low substrate concentrations) [Rattus norvegicus]; L-Sorbose 6-phosphate [Rattus norvegicus]; p-mercuribenzoate [Rattus norvegicus]; phosphate [Bos taurus]; phosphate (inhibition at low substrate concentrations) [Rattus norvegicus]
KM: 0.0001 mM for fructose 2,6-bisphosphate [Rattus norvegicus]; 0.02 mM for fructose 2,6-bisphosphate [Rattus norvegicus]
kcat: 0.1 s-1 for fructose 2,6-bisphosphate [Rattus norvegicus]
Specific activity: 20-40 µmol/min/mg [Rattus norvegicus, Bos taurus]
Localisation: cytosol [Rattus norvegicus, Bos taurus]
Source tissue: liver [Rattus norvegicus, Bos taurus]
Subunits: dimer (2 * 50000-55000, SDS-PAGE) [Rattus norvegicus, Bos taurus]
Molecular weight: 100000 Da (gel filtration or sucrose density gradient centrifugation) [Rattus norvegicus, Bos taurus]
Storage: -70°C for 3 months including 100 mM KCl, 0.5 mM dithiothreitol, 20% glycerol and 50 mM Tris-HCl at pH 7.4 [Rattus norvegicus]

Kaku, K.; Matsuda, M.; Matsutani, A.; Kaneko, T. Effect of tolbutamide on fructose-6-phosphate,2-kinase and fructose-2,6-bisphosphatase in rat liver (1986), Biochem. Biophys. Res. Commun., 139, 687-692.
Organisms: Rattus norvegicus
Reaction and mechanism: beta-D-fructose 2,6-bisphosphate + H2O = D-fructose 6-phosphate + phosphate (bifunctional enzyme: 6-phosphofructo-2-kinase-fructose-2,6-bisphosphatase)
Natural substrates and products: fructose 2,6-bisphosphate + H2O -> ?
Substrates and products: fructose 2,6-bisphosphate + H2O -> fructose 6-phosphate + phosphate
Activators (+): glucagon
Inhibitors (-): Tolbutamide
KM: 0.002 mM for fructose 2,6-bisphosphate
Source tissue: liver

El-Maghrabi, M.R.; Correia, J.J.; Heil, P.J.; Pate, T.M.; Cobb, C.E.; Pilkis, S.J. Tissue distribution, immunoreactivity, and physical properties of 6-phosphofructo-2-kinase/fructose-2,6-bisphosphatase (1986), Proc. Natl. Acad. Sci. USA, 83, 5005-5009.
Organisms: Rattus norvegicus
Reaction and mechanism: beta-D-fructose 2,6-bisphosphate + H2O = D-fructose 6-phosphate + phosphate (bifunctional enzyme: 6-phosphofructo-2-kinase-fructose-2,6-bisphosphatase)
Natural substrates and products: fructose 2,6-bisphosphate + H2O -> ?
Substrates and products: fructose 2,6-bisphosphate + H2O -> fructose 6-phosphate + phosphate
Source tissue: adipose tissue; brain; kidney; liver; lung; muscle (skeletal); spleen; testis
Subunits: dimer (2 * 50000-55000, SDS-PAGE)
Molecular weight: 107000 Da (equilibrium sedimentation)

Van Schaftingen, E.; Hers, H.G. Purification and properties of phosphofructokinase 2/fructose 2,6-bisphosphatase from chicken liver and from pigeon muscle (1986), Eur. J. Biochem., 159, 359-365.
Organisms: Gallus gallus, Pigeon
Reaction and mechanism: beta-D-fructose 2,6-bisphosphate + H2O = D-fructose 6-phosphate + phosphate (bifunctional enzyme: 6-phosphofructo-2-kinase-fructose-2,6-bisphosphatase) [Gallus gallus, Pigeon]
Natural substrates and products: fructose 2,6-bisphosphate + H2O -> ? [Gallus gallus, Pigeon]
Substrates and products: fructose 2,6-bisphosphate + H2O -> fructose 6-phosphate + phosphate [Gallus gallus, Pigeon]
Activators (+): ATP [Gallus gallus]; Cyclic AMP dependent protein kinase (activation) [Gallus gallus]
Inhibitors (-): fructose 6-phosphate [Gallus gallus, Pigeon]; phosphate [Gallus gallus, Pigeon]
KM: 0.0001 mM for fructose 2,6-bisphosphate [Gallus gallus]
Source tissue: liver [Gallus gallus]; muscle (breast) [Gallus gallus, Pigeon]
Subunits: dimer (2 * 53000, SDS-PAGE) [Pigeon]; dimer (2 * 54000, SDS-PAGE) [Gallus gallus]
Molecular weight: 53000 Da (2 * 53000, SDS-PAGE) [Pigeon]; 54000 Da (2 * 54000, SDS-PAGE) [Gallus gallus]; 100000 Da (gel filtration) [Gallus gallus, Pigeon]
Storage: -80°C, 20% glycerol, 200 mM KCl, 1 mM dithiothreitol, 20 mM Hepes, pH 7.1 [Gallus gallus, Pigeon]
Purification: bifunctional enzyme, copurification with phosphofructokinase 2 [Gallus gallus, Pigeon]

Avigad, G.; Bohrer, P.J. 6-Phosphofructo-2-kinase and D-fructose-2,6-bisphosphatase activities in mung bean seedlings (1984), Biochim. Biophys. Acta, 798, 317-324.
Organisms: Vigna radiata var. radiata
Natural substrates and products: fructose 2,6-bisphosphate + H2O -> ?
Substrates and products: fructose 2,6-bisphosphate + H2O -> fructose 6-phosphate + phosphate
Metals and ions: Mg2+ (dependent on)
Activators (+): 3-phosphoglycerate
Inhibitors (-): phosphate
KM: 0.36 mM for fructose 2,6-bisphosphate (in presence of 3-phosphoglycerate); 0.38 mM for fructose 2,6-bisphosphate; 1.4 mM for fructose 2,6-bisphosphate (in presence of phosphate)
Source tissue: seedling
pH optimum: 7.6

Smyth, D.A.; Wu, M.X.; Black, C.C. Phosphofructokinase and fructose 2,6-bisphosphatase activities in developing corn seedlings (Zea mays L.) (1984), Plant Sci. Lett., 33, 61-70.
Organisms: Zea mays
Reaction and mechanism: beta-D-fructose 2,6-bisphosphate + H2O = D-fructose 6-phosphate + phosphate (bifunctional enzyme: 6-phosphofructo-2-kinase-fructose-2,6-bisphosphatase)
Natural substrates and products: fructose 2,6-bisphosphate + H2O -> ?
Substrates and products: fructose 2,6-bisphosphate + H2O -> fructose 6-phosphate + phosphate
KM: 0.25 mM for fructose 2,6-bisphosphate
Source tissue: leaf; root; seedling; stem
pH optimum: 7
Purification: 15fold

Van Schaftingen, E.; Davies, D.R.; Hers, H.G. Fructose-2,6-bisphosphatase from rat liver (1982), Eur. J. Biochem., 124, 143-149.
Organisms: Rattus norvegicus
Reaction and mechanism: beta-D-fructose 2,6-bisphosphate + H2O = D-fructose 6-phosphate + phosphate (bifunctional enzyme: 6-phosphofructo-2-kinase-fructose-2,6-bisphosphatase)
Natural substrates and products: fructose 2,6-bisphosphate + H2O -> ?
Substrates and products: fructose 2,6-bisphosphate + H2O -> fructose 6-phosphate + phosphate
Metals and ions: Co2+ (can replace Mg2+); Mg2+ (stimulates in the presence of triphosphonucleotides); Mn2+ (can replace Mg2+)
Activators (+): ATP; Cyclic AMP dependent protein kinase; dihydroxyacetone phosphate; glucagon; glycerol 1-phosphate; Glycerol 2-phosphate; GTP; ITP
Inhibitors (-): F- (in presence of glycerol 3-or 2-phosphate); fructose 6-phosphate
KM: 0.0001 mM for fructose 2,6-bisphosphate
Source tissue: hepatocyte; liver

Furuya, E.; Yokoyama, M.; Uyeda, K. An enzyme that catalyzes hydrolysis of fructose-2,6-bisphosphate (1982), Biochem. Biophys. Res. Commun., 105, 264-270.
Organisms: Rattus norvegicus
Reaction and mechanism: beta-D-fructose 2,6-bisphosphate + H2O = D-fructose 6-phosphate + phosphate (bifunctional enzyme: 6-phosphofructo-2-kinase-fructose-2,6-bisphosphatase)
Natural substrates and products: fructose 2,6-bisphosphate + H2O -> ?
Substrates and products: fructose 2,6-bisphosphate + H2O -> fructose 6-phosphate + phosphate
Metals and ions: Mg2+
Activators (+): Cyclic AMP dependent protein kinase
Source tissue: liver
Storage: -70°C, 20 mM sodium phosphate buffer, pH 7.3, 1 mM dithiothreitol

Pilkis, S.J.; Chrisman, T.; Burgress, B.; McGrane, M.; Colosia, A.; Pilkis, J.; Claus, T.H.; El-Maghrabi, M.R. Rat hepatic 6-phosphofructo 2-kinase/fructose 2,6-bisphosphatase: a unique bifunctional enzyme (1983), Adv. Enzyme Regul., 21, 147-173.
Organisms: Rattus norvegicus
Reaction and mechanism: beta-D-fructose 2,6-bisphosphate + H2O = D-fructose 6-phosphate + phosphate (bifunctional enzyme: 6-phosphofructo-2-kinase-fructose-2,6-bisphosphatase)
Natural substrates and products: fructose 2,6-bisphosphate + H2O -> ?
Substrates and products: fructose 2,6-bisphosphate + H2O -> fructose 6-phosphate + phosphate
Activators (+): Cyclic AMP dependent protein kinase; epinephrine; glucagon; glycerol 1-phosphate; phosphate
Inhibitors (-): fructose 6-phosphate; Insulin (opposes action of glucagon or epinephrine)
Source tissue: liver
Subunits: dimer (2 * 50000-55000, SDS-PAGE)
Molecular weight: 100000 Da (gel filtration); 110000 Da

Kitamura, K.; Uyeda, K.; Hartman, F.C.; Kangawa, K.; Matsuo, H. Catalytic site of rat liver and bovine heart fructose-6-phosphate,2-kinase: fructose-2,6-bisphosphatase (1989), J. Biol. Chem., 264, 6344-6348.
Organisms: Bos taurus, Rattus norvegicus
Reaction and mechanism: beta-D-fructose 2,6-bisphosphate + H2O = D-fructose 6-phosphate + phosphate (bifunctional enzyme: 6-phosphofructo-2-kinase-fructose-2,6-bisphosphatase) [Rattus norvegicus, Bos taurus]
Natural substrates and products: fructose 2,6-bisphosphate + H2O -> ? [Rattus norvegicus, Bos taurus]
Substrates and products: fructose 2,6-bisphosphate + H2O -> fructose 6-phosphate + phosphate [Bos taurus]; fructose 2,6-bisphosphate + H2O -> fructose 6-phosphate + phosphate (product: fructose 2-phosphate + phosphate) [Rattus norvegicus]
Inhibitors (-): N-bromoacetylethanolamine [Bos taurus, Rattus norvegicus]
Source tissue: heart [Rattus norvegicus, Bos taurus]; liver [Rattus norvegicus, Bos taurus]

Sakata, J.; Abe, Y.; Uyeda, K. Molecular cloning of the DNA and expression and characterization of rat testes fructose-6-phosphate,2-kinase: fructose-2,6-bisphosphatase (1991), J. Biol. Chem., 266, 15764-15770.
Organisms: Bos taurus
Reaction and mechanism: beta-D-fructose 2,6-bisphosphate + H2O = D-fructose 6-phosphate + phosphate (bifunctional enzyme: 6-phosphofructo-2-kinase-fructose-2,6-bisphosphatase)
Natural substrates and products: fructose 2,6-bisphosphate + H2O -> ?
Substrates and products: fructose 2,6-bisphosphate + H2O -> fructose 6-phosphate + phosphate
Activators (+): Protein kinase C (phosphorylation requires phosphatidyl serine, Ca2+ and diolein)
KM: 0.021 mM for fructose 2,6-bisphosphate
Subunits: dimer
Storage: -80°C

Kurland, I.J.; El-Maghrabi, M.R.; Correia, J.J.; Pilkis S.J. Rat liver 6-phosphofructo-2-kinase/fructose-2,6-bisphosphatase. Properties of phospho- and dephospho-forms and of two mutants in which Ser32 has been changed by site-directed mutagenesis (1992), J. Biol. Chem., 267, 4416-4423.
Organisms: Rattus norvegicus
Reaction and mechanism: beta-D-fructose 2,6-bisphosphate + H2O = D-fructose 6-phosphate + phosphate (bifunctional enzyme: 6-phosphofructo-2-kinase-fructose-2,6-bisphosphatase)
Natural substrates and products: fructose 2,6-bisphosphate + H2O -> ?
Substrates and products: fructose 2,6-bisphosphate + H2O -> fructose 6-phosphate + phosphate
Source tissue: liver
Subunits: dimer (2 * 55000, gel electrophoresis)
Molecular weight: 55000 Da (2 * 55000, gel electrophoresis)
Cloning: expression in Escherichia coli

Kurland, I.J.; Pilkis, S.J. Covalent control of 6-phosphofructo-2-kinase/fructose-2,6-bisphosphatase: Insights into autoregulation of a bifunctional enzyme (1995), Protein Sci., 4, 1023-1037.
Organisms: Rattus norvegicus
Reaction and mechanism: beta-D-fructose 2,6-bisphosphate + H2O = D-fructose 6-phosphate + phosphate (bifunctional enzyme: 6-phosphofructo-2-kinase-fructose-2,6-bisphosphatase)
Natural substrates and products: fructose 2,6-bisphosphate + H2O -> ?
Substrates and products: fructose 2,6-bisphosphate + H2O -> fructose 6-phosphate + phosphate
Activators (+): Cyclic AMP dependent protein kinase (catalyzes phosphorylation at a single NH2-terminal residue, Ser-32); glycerol 1-phosphate (activates at saturating substrate concentrations); phosphate (activates at saturating substrate concentrations)
Inhibitors (-): glycerol 1-phosphate (inhibits at subsaturating substrate concentrations); phosphate (inhibits at subsaturating substrate concentrations)
kcat: 0.1 s-1 for fructose 2,6-bisphosphate
Source tissue: liver
Purification: copurification with phosphofructokinase 2

Draborg, H.; Villadsen, D.; Nielsen, T.H. Cloning, characterization and expression of a bifunctional fructose-6-phosphate, 2-kinase/fructose-2,6-bisphosphatase from potato (1999), Plant Mol. Biol., 39, 709-720.
Organisms: Solanum tuberosum
Protein: F2KP1 (O81398)
Reaction and mechanism: beta-D-fructose 2,6-bisphosphate + H2O = D-fructose 6-phosphate + phosphate (bifunctional enzyme: 6-phosphofructo-2-kinase-fructose-2,6-bisphosphatase)
Natural substrates and products: fructose 2,6-bisphosphate + H2O -> ?
Substrates and products: fructose 2,6-bisphosphate + H2O -> fructose 6-phosphate + phosphate
Source tissue: leaf
Cloning: expression in Escherichia coli

Brauer, M.; Stitt, M. Vanadate inhibits fructose-2,6-bisphosphatase and leads to an inhibition of sucrose synthesis in barley leaves (1990), Physiol. Plant., 78, 568-573.
Organisms: Hordeum vulgare
Reaction and mechanism: beta-D-fructose 2,6-bisphosphate + H2O = D-fructose 6-phosphate + phosphate (bifunctional enzyme: 6-phosphofructo-2-kinase-fructose-2,6-bisphosphatase)
Natural substrates and products: fructose 2,6-bisphosphate + H2O -> ?
Substrates and products: fructose 2,6-bisphosphate + H2O -> fructose 6-phosphate + phosphate
Inhibitors (-): vanadate
Source tissue: leaf

Sakurai, T.; Johnson, J.H.; Uyeda, K. Islet fructose 6-phosphate, 2-kinase: fructose 2,6-bisphosphatase: isozymic form, expression, and characterization (1996), Biochem. Biophys. Res. Commun., 218, 159-163.
Organisms: Rattus norvegicus
Reaction and mechanism: beta-D-fructose 2,6-bisphosphate + H2O = D-fructose 6-phosphate + phosphate (bifunctional enzyme: 6-phosphofructo-2-kinase-fructose-2,6-bisphosphatase)
Natural substrates and products: fructose 2,6-bisphosphate + H2O -> ?
Substrates and products: fructose 2,6-bisphosphate + H2O -> fructose 6-phosphate + phosphate
Activators (+): citrate; phosphoenolpyruvate
Inhibitors (-): 6-phospho-gluconate
KM: 0.0003 mM for fructose 2,6-bisphosphate
Source tissue: pancreatic islet
Cloning: expression in Escherichia coli

Sakata, J.; Uyeda, K. Characterization of two isozymic forms of heart fructose 6-phosphate, 2-kinase:fructose 2,6-bisphosphatase (1991), Biochem. Biophys. Res. Commun., 180, 470-474.
Organisms: Bos taurus
Reaction and mechanism: beta-D-fructose 2,6-bisphosphate + H2O = D-fructose 6-phosphate + phosphate (bifunctional enzyme: 6-phosphofructo-2-kinase-fructose-2,6-bisphosphatase)
Natural substrates and products: fructose 2,6-bisphosphate + H2O -> ?
Substrates and products: fructose 2,6-bisphosphate + H2O -> fructose 6-phosphate + phosphate
Source tissue: heart
Subunits: dimer (53800, gel electrophoresis)
Molecular weight: 53800 Da (53800, gel electrophoresis)

Sakakibara, R.; Uemura, M.; Hirata, T.; Okamura, N.; Kato, M. Human placental fructose-6-phosphate,2-kinase/fructose-2,6-bisphosphatase: its isozymic form, expression and characterization (1997), Biosci. Biotechnol. Biochem., 61, 1949-1952.
Organisms: Homo sapiens
Reaction and mechanism: beta-D-fructose 2,6-bisphosphate + H2O = D-fructose 6-phosphate + phosphate (bifunctional enzyme: 6-phosphofructo-2-kinase-fructose-2,6-bisphosphatase)
Natural substrates and products: fructose 2,6-bisphosphate + H2O -> ?
Substrates and products: fructose 2,6-bisphosphate + H2O -> fructose 6-phosphate + phosphate
KM: 0.016 mM for fructose 2,6-bisphosphate
Source tissue: placenta
Cloning: expression in Escherichia coli

Sakakibara, R.; Kato, M.; Okamura, N.; Nakagawa, T.; Komada, Y.; Tominaga, N.; Shimojo, M.; Fukasawa, M. Characterization of a human placental fructose-6-phosphate,2-kinase fructose-2,6-bisphosphatase (1997), J. Biochem., 122, 122-128.
Organisms: Homo sapiens
Reaction and mechanism: beta-D-fructose 2,6-bisphosphate + H2O = D-fructose 6-phosphate + phosphate (bifunctional enzyme: 6-phosphofructo-2-kinase-fructose-2,6-bisphosphatase)
Natural substrates and products: fructose 2,6-bisphosphate + H2O -> ?
Substrates and products: fructose 2,6-bisphosphate + H2O -> fructose 6-phosphate + phosphate
Activators (+): Cyclic AMP dependent protein kinase; Protein kinase C
KM: 0.013 mM for fructose 2,6-bisphosphate
Source tissue: placenta
Subunits: dimer (54000-580000, SDS-PAGE)
Molecular weight: 12000 Da (gel filtration)
Cloning: expression in Escherichia coli

Pyko, M.; Rider, M.H.; Hue, L.; Wegener, G. 6-Phosphofructo-2-kinase/fructose-2,6-bisphosphatase from frog skeletal muscle: purification, kinetics and immunological properties (1993), J. Comp. Physiol. B, 163, 89-98.
Organisms: Pelophylax lessonae, Rattus norvegicus
Reaction and mechanism: beta-D-fructose 2,6-bisphosphate + H2O = D-fructose 6-phosphate + phosphate (bifunctional enzyme: 6-phosphofructo-2-kinase-fructose-2,6-bisphosphatase) [Rattus norvegicus, Pelophylax lessonae]
Natural substrates and products: fructose 2,6-bisphosphate + H2O -> ? [Rattus norvegicus, Pelophylax lessonae]
Substrates and products: fructose 2,6-bisphosphate + H2O -> fructose 6-phosphate + phosphate [Rattus norvegicus, Pelophylax lessonae]
Activators (+): Cyclic AMP dependent protein kinase [Rattus norvegicus, Pelophylax lessonae]; glycerol 1-phosphate [Rattus norvegicus]; glycerol 1-phosphate (counteracts fructose 6-phosphate inhibition) [Pelophylax lessonae]; MgGTP2- [Pelophylax lessonae]; phosphate [Rattus norvegicus]; phosphate (counteracts inhibition by fructose-6-phosphate) [Pelophylax lessonae]
Inhibitors (-): fructose 6-phosphate [Pelophylax lessonae, Rattus norvegicus]
KM: 0.0004 mM for fructose 2,6-bisphosphate [Pelophylax lessonae]; 0.0006 mM for fructose 2,6-bisphosphate [Rattus norvegicus]
Source tissue: muscle (skeletal) [Rattus norvegicus, Pelophylax lessonae]
Subunits: dimer (53300, SDS-PAGE) [Rattus norvegicus]; dimer (53900-55800, SDS-PAGE) [Pelophylax lessonae]
Molecular weight: 53300 Da (53300, SDS-PAGE) [Rattus norvegicus]
pH optimum: 5.5 [Rattus norvegicus, Pelophylax lessonae]
Cloning: expression in Escherichia coli [Rattus norvegicus]
Purification: 5600fold [Pelophylax lessonae]

Stitt, M.; Mieskes, G.; S"ling, H.D.; Große, H.; Heldt, H.W. Diurnal changes of fructose-6-phosphate,2-kinase and fructose-2,6-bis-phosphatase activities in spinach leaves (1986), Z. Naturforsch. C, 41, 291-296.
Organisms: Spinacia oleracea
Reaction and mechanism: beta-D-fructose 2,6-bisphosphate + H2O = D-fructose 6-phosphate + phosphate (bifunctional enzyme: 6-phosphofructo-2-kinase-fructose-2,6-bisphosphatase)
Natural substrates and products: fructose 2,6-bisphosphate + H2O -> ?
Substrates and products: fructose 2,6-bisphosphate + H2O -> fructose 6-phosphate + phosphate
Inhibitors (-): fructose 6-phosphate; phosphate
Source tissue: leaf

Rider, M.H.; Bartrons, R.; Hue, L. Vanadate inhibits liver fructose-2,6-bisphosphatase (1990), Eur. J. Biochem., 190, 53-56.
Organisms: Gallus gallus
Reaction and mechanism: beta-D-fructose 2,6-bisphosphate + H2O = D-fructose 6-phosphate + phosphate (bifunctional enzyme: 6-phosphofructo-2-kinase-fructose-2,6-bisphosphatase)
Natural substrates and products: fructose 2,6-bisphosphate + H2O -> ?
Substrates and products: fructose 2,6-bisphosphate + H2O -> fructose 6-phosphate + phosphate
Activators (+): glycerol 1-phosphate; Glycerol 2-phosphate; MgGTP2-; phosphate
Inhibitors (-): vanadate (50% inhibition at 0.15 mM)
Ki: 0.15 mM for vanadate
Source tissue: liver

Asins, G.; Serra, D.; Hegardt, F.G. Isolation and partial characterization of a protein with HMG-CoA reductase phosphatase activity associated with rat liver microsomal membranes (1991), J. Lipid Res., 32, 1391-1401.
Organisms: Rattus norvegicus
Localisation: microsome
Source tissue: liver

Kurland, I.J.; Chapman, B.; El-Maghrabi, M.R. N- and C-termini modulate the effects of pH and phosphorylation on hepatic 6-phosphofructo-2-kinase/fructose-2,6-bisphosphatase (2000), Biochem. J., 347, 459-467.
Organisms: Rattus norvegicus
Protein: bifunctional 6-phosphofructo-2-kinase/fructose-2,6-bisphosphatase, recombinant enzyme, liver and muscle isoform
Source tissue: liver (isoform with proteinkinase A phosphorylation site); muscle (isoform lacks proteinkinase A phosphorylation site)
Post-translational modification: phosphoprotein (phosphorylation by proteinkinase A at S32 results in reduced affinity for fructose-6-phosphate and stimulates bisphosphatase activity)
Variants: deletion of N- and C-terminal amino acids to define the catalytic core and the phosphorylation site of protein kinase A

Lee, Y.H.; Li, Y.; Uyeda, K.; Hasemann, C.A. Tissue-specific structure/function differentiation of the liver isoform of 6-phosphofructo-2-kinase/fructose-2,6-bisphosphatase (2003), J. Biol. Chem., 278, 523-530.
Organisms: Homo sapiens
Protein: PFKFB1 (P16118)
Source tissue: liver

Villadsen, D.; Nielsen, T.H. N-terminal truncation affects the kinetics and structure of fructose-6-phosphate 2-kinase/fructose-2,6-bisphosphatase from Arabidopsis thaliana (2001), Biochem. J., 359, 591-597.
Organisms: Arabidopsis thaliana
Protein: FKFBP (Q9MB58) (bifunctional 6-phosphofructo-2-kinase/fructose-2,6-bisphosphatase, recombinant enzyme, expressed in yeast)
Substrates and products: D-fructose 2,6-bisphosphate + H2O -> D-fructose 6-phosphate + phosphate
Inhibitors (-): 6-phosphogluconate; D-fructose-1,6-bisphosphate; D-fructose-6-phosphate; D-glucose-1,6-bisphosphate; not inhibitory: diphosphate; phosphate; pyruvate
Ki: 0.08 mM for 6-phosphogluconate; 0.08 mM for D-fructose-1,6-bisphosphate; 0.1 mM for D-fructose-6-phosphate; 0.5 mM for phosphate; 0.85 mM for D-glucose-1,6-bisphosphate
KM: 0.000028 mM for D-fructose-1,6-bisphosphate (pH 6.0, 25°C)
Variants: N-terminal truncation mutants, behave as monomers, show a decrease in the kinase/phosphatase ration by 4-fold, role of N-terminus for subunit assembly and kinetic properties
Subunits: tetramer (4 * 83000, deduced from gene sequence)
Molecular weight: 83000 Da (4 * 83000, deduced from gene sequence); 370000 Da (gel filtration)
Thermal stability: 42 °C (10 min, inactivation, phosphate protects)